Enterobacterial common antigen biosynthesis in Yersinia pseudotuberculosis serotype O:3 (strain YPIII)

Class: Bacterial outer membrane biogenesis

Member: TDP-N-acetylfucosamine:lipid II N-acetylfucosaminyltransferase, gene wecF (YPK_4024), UniProt B1JPZ9, EC 2.4.1.325
  beta-D-ManNAcA-(1->4)-alpha-D-GlcNAc-di-trans,octa-cis-undecaprenyl diphosphate + dTDP-4-acetamido-4,6-dideoxy-alpha-D-galactose = alpha-D-FucNAc4-(1->4)-beta-D-ManNAcA-(1->4)-D-GlcNAc-undecaprenyl diphosphate + dTDP + H(+) [RHEA:28759]
  Location: Cell inner membrane; Peripheral membrane protein
  Evidence for the pathway: by sequence model
Member: UDP-N-acetyl-D-mannosaminuronic acid transferase, gene wecG (YPK_4022), UniProt B1JPF1, EC 2.4.1.180
  UDP-N-acetyl-alpha-D-mannosaminouronate + N-acetyl-alpha-D-glucosaminyl-di-trans,octa-cis-undecaprenyl diphosphate = beta-D-ManNAcA-(1->4)-alpha-D-GlcNAc-di-trans,octa-cis-undecaprenyl diphosphate + UDP + H(+) [RHEA:28366]
  Function: Catalyzes the synthesis of Und-PP-GlcNAc-ManNAcA (Lipid II), the second lipid-linked intermediate involved in enterobacterial common antigen (ECA) synthesis.
  Evidence for the pathway: by sequence model
Member: Probable ECA polymerase, gene wzyE (YPK_4023), UniProt B1JPZ8
  Location: Cell inner membrane; Multi-pass membrane protein
  Function: Probably involved in the polymerization of enterobacterial common antigen (ECA) trisaccharide repeat units.
  Evidence for the pathway: by sequence model
